Relations of Homo sapiens CUL5 in PhosphoSitePlus, through Pathway Commons

CUL5 has its phosphorylation controlled by PRKACA [PMID 10898738, 12917106, 19917606, 21635549].